Reaction: 1D-myo-inositol 1,4,5-trisphosphate (MNXM1103971) + Diacylglycerol (homo sapiens) (MNXM738565) = Phosphatidylinositol 4,5-bisphosphate (Homo sapiens) (MNXM1106035) + H2O (WATER)
Not balanced or not checked.
Compounds:
- 1D-myo-inositol 1,4,5-trisphosphate (MNXM1103971; chebi:203600), C6H9O15P3, charge -6, SMILES O=P([O-])([O-])O[C@@H]1[C@H](O)[C@H](O)[C@@H](OP(=O)([O-])[O-])[C@H](OP(=O)([O-])[O-])[C@H]1O
- Diacylglycerol (homo sapiens) (MNXM738565; biggM:dag_hs), C47H68O5, charge 0, SMILES CCC=CC/C=C\C/C=C\C/C=C\C/C=C\CC=CCCC(=O)OC[C@H](CO)OC(=O)CC/C=C\C/C=C\C/C=C\C/C=C\C/C=C\C/C=C\CC
- Phosphatidylinositol 4,5-bisphosphate (Homo sapiens) (MNXM1106035; biggM:pail45p_hs), C11H14O19P3*2, charge -5, SMILES [*]C(=O)OC[C@H](COP(=O)([O-])O[C@@H]1[C@H](O)[C@H](O)[C@@H](OP(=O)([O-])[O-])[C@H](OP(=O)([O-])[O-])[C@H]1O)OC([*])=O
- H2O (WATER; mnx:WATER), H2O, charge 0, SMILES [H]O[H]

The same reaction in each source database:
- BiGG: H+ + 1D myo Inositol 1 4 5 trisphosphate C6H9O15P3 + Diacylglycerol (homo sapiens) = H2O H2O + Phosphatidylinositol 4,5-bisphosphate (Homo sapiens)

Names: Phosphatidylinositol 4,5-bisphosphate phospholipase C; Phosphatidylinositol 4,5-bisphosphate phospholipase C, nucleus

Source identifiers: BiGG PI45PLC, BiGG PI45PLCn
MetaNetX MNXR102727
